Pathway figure: The arginine biosynthetic pathway
Paper: Stationary phase expression of the arginine biosynthetic operon argCBH in Escherichia coli. Jeevaka P Weerasinghe, et al. BMC Microbiol. 2006;6:14-14. PMC1413537, F7
Automatic matches of the figure's words to Homo sapiens gene names (unchecked): NAGS, STX8

Caption: The arginine biosynthetic pathway. Note that ArgF and ArgI are ornithine transcarbamylase, while the carAB operon encodes subunits of carbamoylphosphate synthase. Adapted from EcoCyc: Encyclopedia of Escherichia coli Genes and Metabolism .
